# SOD1 (superoxide dismutase 1)

Organism: Homo sapiens
Source: PhosphoSitePlus regulatory sites

Modified sites with a known effect (4):
- T40 phosphorylation: WGSIKGLtEGLHGFH | domain Sod_Cu | function: enzymatic activity, inhibited | process: cell growth, inhibited | note: modulate cellular ROS and maintain cancer survival in an ischemic environment; ischemia-induced cell death | PMID 29727620; 35452786
- K71 acetylation: HFNPLSRkHGGPKDE | domain Sod_Cu | function: molecular association, regulation; enzymatic activity, inhibited | process: carcinogenesis, inhibited | protein binding: CCS (disrupted); SOD1 (disrupted) | PMID 26008972
- K76 sumoylation: SRKHGGPkDEERHVG | domain Sod_Cu | function: protein stabilization | note: induces SOD1 aggregation | PMID 16828461
- K123 acetylation: RTLVVHEkADDLGKG | domain Sod_Cu | function: intracellular localization | note: mitochondrial localization, inihibits SOD1-mediated suppression of mitochondrial respiration | PMID 28739857

Protein type: Apoptosis; EC 1.15.1.1; Mitochondrial; Nuclear receptor co-regulator; Oxidoreductase
UniProt: P00441
